MNXR185955: reaction in the MetaNetX namespace

Reaction: a reduced two electron carrier (MNXM36) + (2E,10E,14E,18E)-lycopatetraene (MNXM818727) = (2E,14E,18E)-lycopatriene (MNXM818726) + Acceptor (MNXM8975)
Not balanced or not checked.
Compounds:
- a reduced two electron carrier (MNXM36; metacycM:Donor-H2), H4*, charge 0, SMILES [H][*]([H])([H])[H]
- (2E,10E,14E,18E)-lycopatetraene (MNXM818727; metacycM:CPD-20659), C40H74, charge 0, SMILES CC(C)=CCC[C@@H](C)CCC/C(C)=C/CC/C(C)=C/CC/C=C(\C)CCC[C@H](C)CCC[C@H](C)CCCC(C)C
- (2E,14E,18E)-lycopatriene (MNXM818726; metacycM:CPD-20658), C40H76, charge 0, SMILES CC(C)=CCC[C@@H](C)CCC[C@@H](C)CCC/C(C)=C/CC/C=C(\C)CCC[C@H](C)CCC[C@H](C)CCCC(C)C
- Acceptor (MNXM8975; keggC:C00028)

The same reaction in each source database:
- MetaCyc RXN-19163: (2E,10E,14E,18E)-lycopatetraene + a reduced two electron carrier => (2E,14E,18E)-lycopatriene + an oxidized electron carrier
- ModelSEED rxn44826: Donor-H2 + (2E,10E,14E,18E)-lycopatetraene = Acceptor + (2E,14E,18E)-lycopatriene
